# CDS2 (Phosphatidate cytidylyltransferase 2, O95674), Homo sapiens

Lipid metabolism enzyme curated in SwissLipids (SLP:000001138). Curated reactions: 7.

1. 1-octadecanoyl-2-(5Z,8Z,11Z,14Z-eicosatetraenoyl)-sn-glycero-3-phosphate + H+ + CTP => diphosphate + 1-octadecanoyl-2-(5Z,8Z,11Z,14Z-eicosatetraenoyl)-sn-glycero-3-cytidine-5'-diphosphate (RHEA:45649)
2. 1-octadecanoyl-2-(9Z,12Z-octadecadienoyl)-sn-glycero-3-phosphate + CTP + H+ => diphosphate + 1-octadecanoyl-2-(9Z,12Z-octadecadienoyl)-sn-glycero-3-cytidine-5'-diphosphate (RHEA:45661)
3. CTP + 1-hexadecanoyl-2-(5Z,8Z,11Z,14Z-eicosatetraenoyl)-sn-glycero-3-phosphate + H+ => diphosphate + 1-hexadecanoyl-2-(5Z,8Z,11Z,14Z-eicosatetraenoyl)-sn-glycero-3-cytidine-5'-diphosphate (RHEA:45653)
4. CTP + H+ + 1,2-di-(5Z,8Z,11Z,14Z-eicosatetraenoyl)-sn-glycero-3-phosphate => diphosphate + 1,2-di-(5Z,8Z,11Z,14Z-eicosatetraenoyl)-sn-glycero-3-cytidine-5'-diphosphate (RHEA:45657)
5. H+ + 1-octadecanoyl-2-(9Z-octadecenoyl)-sn-glycero-3-phosphate + CTP => diphosphate + 1-octadecanoyl-2-(9Z-octadecenoyl)-sn-glycero-3-cytidine-5'-diphosphate (RHEA:45665)
6. CTP + H+ + 1-octadecanoyl-2-(4Z,7Z,10Z,13Z,16Z,19Z-docosahexaenoyl)-sn-glycero-3-phosphate => diphosphate + 1-octadecanoyl-2-(4Z,7Z,10Z,13Z,16Z,19Z-docosahexaenoyl)-sn-glycero-3-cytidine-5'-diphosphate (RHEA:45669)
7. 1,2-di-(9Z,12Z-octadecadienoyl)-sn-glycero-3-phosphate + H+ + CTP => diphosphate + 1,2-di-(9Z,12Z-octadecadienoyl)-sn-glycero-3-cytidine-5'-diphosphate (RHEA:45673)